Pathway figure: Expression levels of genes in phenylpropanoid biosynthesis, flavonoid biosynthesis, and galactose metabolism pathways under different drought treatments (CK, D9, D12) in C
Paper: Transcriptional modification and the accumulation of flavonoid in the leaves of Cissus rotundifolia Lam. in respond to drought stress. Qingyun Li, et al. Stress Biol. 2025 Dec;5(1). PMC11891113, F3
Automatic matches of the figure's words to Homo sapiens gene names (unchecked): COMT, CAD, STS, GALT, GLS

Caption: Expression levels of genes in phenylpropanoid biosynthesis, flavonoid biosynthesis, and galactose metabolism pathways under different drought treatments (CK, D9, D12) in C. rotundifolia leaves. Enzymes abbreviations: PAL, phenylalanine/tyrosine ammonia-lyase; C4H, trans-cinnamate 4-monooxygenase; 4CL, 4-coumarate–CoA ligase; C3H, p-coumarate 3-hydroxylase; HCT, shikimate O-hydroxycinnamoyltransferase; COMT, caffeic acid 3-O-methyltransferase/acetylserotonin; CCoAMT, caffeoyl-CoA O-methyltransferase; CCR, cinnamoyl-CoA reductase; CAD, cinnamyl-alcohol dehydrogenase; CHS, chalcone synthase; CHI, chalcone isomerase; F3H, flavonoid-3- hydroxylase; DFR, bifunctional dihydroflavonol 4-reductase/flavanone 4-reductase; LAR, leucoanthocyanidin reductase; F3'H, flavanone-3'-hydroxylase; F3',5'H, flavonoid 3',5'-hydroxylase; FNS, flavone synthase; FLS, flavonol synthase; ANR, anthocyanidin reductase; LDOX, leucoanthocyanidin dioxygenase. RAFS, raffinose synthase; GAS, alpha-galactosidase; STS, stachyose synthetase; FRS, beta-fructofuranosidase; GLS, alpha-glucosidase; GolS, galactinol synthase; GALT, UDPglucose–hexose-1-phosphate uridylyltransferase; PGM, phosphoglucomutase (alpha-D-glucose-1,6-bisphosphate-dependent)
